MNXR171891: reaction in the MetaNetX namespace

Reaction: GDP + H(+) + methyl 8-{[alpha-L-fucosyl-(1->2)-beta-D-galactosyl-(1->3)-[alpha-L-fucosyl-(1->4)]-N-acetyl-beta-D-glucosaminyl]oxy}nonanoate = GDP-beta-L-fucose + methyl 8-{[alpha-L-fucosyl-(1->2)-beta-D-galactosyl-(1->3)-N-acetyl-beta-D-glucosaminyl]oxy}nonanoate
Mass and charge balanced.
Compounds:
- GDP (MNXM1103285; chebi:58189), C10H12N5O11P2, charge -3, SMILES NC1=NC2=C(N=CN2[C@@H]2O[C@H](COP(=O)([O-])OP(=O)([O-])[O-])[C@@H](O)[C@H]2O)C(=O)N1
- H(+) (MNXM1; mnx:PROTON), H, charge 1, SMILES [H+]
- methyl 8-{[alpha-L-fucosyl-(1->2)-beta-D-galactosyl-(1->3)-[alpha-L-fucosyl-(1->4)]-N-acetyl-beta-D-glucosaminyl]oxy}nonanoate (MNXM748185; chebi:145980), C36H63NO21, charge 0, SMILES COC(=O)CCCCCCCCO[C@@H]1O[C@H](CO)[C@@H](O[C@@H]2O[C@@H](C)[C@@H](O)[C@@H](O)[C@@H]2O)[C@H](O[C@@H]2O[C@H](CO)[C@H](O)[C@H](O)[C@H]2O[C@@H]2O[C@@H](C)[C@@H](O)[C@@H](O)[C@@H]2O)[C@H]1NC(C)=O
- GDP-beta-L-fucose (MNXM1364176; chebi:57273), C16H23N5O15P2, charge -2, SMILES C[C@@H]1O[C@H](OP(=O)([O-])OP(=O)([O-])OC[C@H]2O[C@@H](N3C=NC4=C3N=C(N)NC4=O)[C@H](O)[C@@H]2O)[C@@H](O)[C@H](O)[C@@H]1O
- methyl 8-{[alpha-L-fucosyl-(1->2)-beta-D-galactosyl-(1->3)-N-acetyl-beta-D-glucosaminyl]oxy}nonanoate (MNXM748183; chebi:145978), C30H53NO17, charge 0, SMILES COC(=O)CCCCCCCCO[C@@H]1O[C@H](CO)[C@@H](O)[C@H](O[C@@H]2O[C@H](CO)[C@H](O)[C@H](O)[C@H]2O[C@@H]2O[C@@H](C)[C@@H](O)[C@@H](O)[C@@H]2O)[C@H]1NC(C)=O

The same reaction in each source database:
- Rhea 62852: methyl 8-{[alpha-L-fucosyl-(1->2)-beta-D-galactosyl-(1->3)-N-acetyl-beta-D-glucosaminyl]oxy}nonanoate + GDP-beta-L-fucose = methyl 8-{[alpha-L-fucosyl-(1->2)-beta-D-galactosyl-(1->3)-[alpha-L-fucosyl-(1->4)]-N-acetyl-beta-D-glucosaminyl]oxy}nonanoate + GDP + H(+)
